Organism: Homo sapiens
Source: DisGeNet, disease

Members (33):
ACADVL, ACTB, ADK, AHCY, ALDH1L1, ALDOB, APOA1, ATF4, ATP5F1B, BDNF, CA9, CPA2, CS, CTRB1, EGR1, ESD, GAPDH, GNAS, MPO, NME1, NOS1, NOS3, NPPA, PCK2, PDYN, PLAT, POMC, RPS14, RPS2, SARDH, SOD2, TFPI, TKT

Category: Hypoxemia